MNXR177024: III

Reaction: UDP (MNXM1102128) + TRI-N-ACETYL-BETA-D-GLUCOSAMINYL (MNXM22166) = UDP-N-acetyl-alpha-D-glucosamine (MNXM1104529) + DI-N-ACETYL-BETA-D-GLUCOSAMINYL (MNXM17246)
Not balanced or not checked.
EC numbers: 2.4.1.144 (beta-1,4-mannosyl-glycoprotein 4-beta-N-acetylglucosaminyltransferase)

The same reaction in each source database:
- ModelSEED rxn24491 (III; N-glycosyl-oligosaccharide-glycoprotein N-acetylglucosaminyltransferase; RXN-7871.c; beta-1,4-mannosyl-glycoprotein beta-1,4-N-acetylglucosaminyltransferase): UDP-N-acetylglucosamine + DI-N-ACETYL-BETA-D-GLUCOSAMINYL = UDP + TRI-N-ACETYL-BETA-D-GLUCOSAMINYL
- ModelSEED rxn38439 (III; N-glycosyl-oligosaccharide-glycoprotein N-acetylglucosaminyltransferase; RXN-7871.e; beta-1,4-mannosyl-glycoprotein beta-1,4-N-acetylglucosaminyltransferase): UDP-N-acetylglucosamine + DI-N-ACETYL-BETA-D-GLUCOSAMINYL = UDP + TRI-N-ACETYL-BETA-D-GLUCOSAMINYL
